Lewy Body Disease
Organism: Homo sapiens
Source: DisGeNet, disease

Members (18):
AGER, AIF1, BECN1, EDN1, GBA1, GFAP, IGF1R, IGF2, IGF2R, INS, INSR, MAG, NGF, NTRK1, NTRK2, SNCA, SNCB, SOD2